ap1s1 (ZFIN:ZDB-GENE-040426-1119)
GO-CAM causal activity model. Organism: Danio rerio.

Annotated activities:
- ap1s1 acts causally upstream of or within extracellular matrix organization [mutant phenotype: PMID 19057675]
- ap1s1 acts causally upstream of or within nervous system development [mutant phenotype: PMID 19057675]
Other statements:
- ap1s1 (located in perinuclear region of cytoplasm) [direct assay: PMID 19057675]
- ap1s1 (located in plasma membrane) [direct assay: PMID 19057675]